iCstr1116FB23 (BioModels MODEL2304270004): Biosynthesis of secondary metabolites (part 1 of 2)
Organism: Corynebacterium striatum
193 reactions and 205 genes.

reaction | equation | compartment | EC | gene rule | PMID
Acetylornithine deacetylase | N2-Acetyl-L-ornithine + H2O → Acetate + L Ornithine | default | 3.5.1.14, 3.5.1.16 | I6I73_03960 or I6I73_10865 or I6I73_04865 | -
Succinyl-CoA:acetate CoA transferase | Acetate + Succinyl-CoA ⇌ Acetyl-CoA + Succinate | default | 2.8.3.18 | I6I73_09850 | -
Acetyl-CoA C-acetyltransferase | 2 Acetyl-CoA ⇌ Acetoacetyl-CoA + CoA | default | 2.3.1.9 | I6I73_08325 or I6I73_03375 or I6I73_04590 | -
3-hydroxyacyl-CoA dehydrogenase (acetoacetyl-CoA) | Acetoacetyl-CoA + H+ + NADH ⇌ (S)-3-Hydroxybutanoyl-CoA + NAD+ | default | 1.1.1.35 | I6I73_08315 or I6I73_03340 | -
3-hydroxyacyl-CoA dehydratase (3-hydroxybutanoyl-CoA) | (S)-3-Hydroxybutanoyl-CoA ⇌ Crotonoyl-CoA + H2O | default | 4.2.1.150, 4.2.1.17, 4.2.1.55 | I6I73_08330 or I6I73_03365 | -
3-hydroxyacyl-CoA dehydrogenase (acetoacetyl-CoA) | (S)-3-Hydroxybutanoyl-CoA + NAD+ → Acetoacetyl-CoA + H+ + NADH | default | 1.1.1.35 | I6I73_08315 or I6I73_03340 | -
Acetyl-CoA carboxylase | Acetyl-CoA + ATP + Bicarbonate → ADP + H+ + Malonyl CoA + Phosphate | default | 6.4.1.2 | I6I73_04550 or I6I73_04805 | -
N-acetylglutamate synthase | Acetyl-CoA + L-Glutamate → N-Acetyl-L-glutamate + CoA + H+ | default | 2.3.1.1 | - | -
Acetylglutamate kinase | N-Acetyl-L-glutamate + ATP → N-Acetyl-L-glutamyl 5-phosphate + ADP | default | 2.7.2.8 | I6I73_01025 | -
N-acetyl-g-glutamyl-phosphate reductase | N-Acetyl-L-glutamate 5-semialdehyde + NADP+ + Phosphate ⇌ N-Acetyl-L-glutamyl 5-phosphate + H+ + NADPH | default | 1.2.1.38 | I6I73_01015 | -
Citrate synthase | Acetyl-CoA + H2O + Oxaloacetate → Citrate + CoA + H+ | default | 2.3.3.1, 2.3.3.16, 2.3.3.3 | I6I73_03830 | -
2-isopropylmalate synthase | 3-Methyl-2-oxobutanoate + Acetyl-CoA + H2O → 3-Carboxy-3-hydroxy-4-methylpentanoate + CoA + H+ | default | 2.3.3.13 | I6I73_06710 | -
2-isopropylmalate hydratase | 2-Isopropylmaleate + H2O ⇌ 3-Carboxy-3-hydroxy-4-methylpentanoate | default | 4.2.1.33 | I6I73_01905 and I6I73_01910 | -
Serine O-acetyltransferase | Acetyl-CoA + L-Serine ⇌ O-Acetyl-L-serine + CoA | default | 2.3.1.30 | I6I73_09895 | -
Cysteine synthase | O-Acetyl-L-serine + Hydrogen sulfide → Acetate + L-Cysteine | default | 2.5.1.47, 2.5.1.65 | I6I73_09900 | -
O-succinylhomoserine lyase (L-cysteine) | L-Cysteine + O-Succinyl-L-homoserine → L-Cystathionine + H+ + Succinate | default | 2.5.1.48 | I6I73_10420 | -
Cystathionine b-lyase | L-Cystathionine + H2O → L-Homocysteine + Ammonium + Pyruvate | default | 4.4.1.8 | I6I73_10945 | -
Homocysteine S-methyltransferase | S-Adenosyl-L-methionine + L-Homocysteine → S-Adenosyl-L-homocysteine + H+ + L-Methionine | default | 2.1.1.10 | I6I73_11595 or I6I73_04585 | -
Methionine adenosyltransferase | ATP + H2O + L-Methionine → S-Adenosyl-L-methionine + Phosphate + Diphosphate | default | 2.5.1.6 | I6I73_01760 | -
Oxygen Independent coproporphyrinogen-III oxidase | 2 S-Adenosyl-L-methionine + Coproporphyrinogen III → 2 CO2 + 2 5'-Deoxyadenosine + 2 L-Methionine + Protoporphyrinogen IX | default | 1.3.98.3, 1.3.99.22 | I6I73_11010 | -
Uroporphyrinogen methyltransferase | 2 S-Adenosyl-L-methionine + Uroporphyrinogen III → 2 S-Adenosyl-L-homocysteine + Dihydrosirohydrochlorin + H+ | default | 2.1.1.107 | I6I73_04250 | -
Sirohydrochlorin dehydrogenase (NAD) | Dihydrosirohydrochlorin + NAD+ → 2 H+ + NADH + Sirohydrochlorin | default | 1.3.1.76 | I6I73_04250 | -
Sirohydrochlorin ferrochelatase | Fe2+ + Sirohydrochlorin → 2 H+ + Siroheme C42H36FeN4O16 | default | 4.99.1.4 | I6I73_04250 or I6I73_04260 | -
Methionine synthase | 5-Methyltetrahydrofolate + L-Homocysteine → L-Methionine + 5,6,7,8-Tetrahydrofolate | default | 2.1.1.13 | I6I73_07720 | -
Phosphoribosylaminoimidazolecarboxamide formyltransferase | 10-Formyltetrahydrofolate + 5-Amino-1-(5-Phospho-D-ribosyl)imidazole-4-carboxamide ⇌ 5-Formamido-1-(5-phospho-D-ribosyl)imidazole-4-carboxamide + 5,6,7,8-Tetrahydrofolate | default | 2.1.2.3 | I6I73_03670 | -
IMP cyclohydrolase | H2O + IMP ⇌ 5-Formamido-1-(5-phospho-D-ribosyl)imidazole-4-carboxamide | default | 2.1.2.3, 3.5.4.10 | I6I73_03670 | -
Phosphoribosylglycinamide formyltransferase | 10-Formyltetrahydrofolate + N1-(5-Phospho-D-ribosyl)glycinamide ⇌ N2-Formyl-N1-(5-phospho-D-ribosyl)glycinamide + H+ + 5,6,7,8-Tetrahydrofolate | default | 2.1.2.2 | I6I73_09230 or I6I73_03675 | -
Glycine hydroxymethyltransferase, reversible | L-Serine + 5,6,7,8-Tetrahydrofolate ⇌ Glycine + H2O + 5,10-Methylenetetrahydrofolate | default | 2.1.2.1 | I6I73_03085 | -
Glycine Cleavage System | Glycine + NAD+ + 5,6,7,8-Tetrahydrofolate → CO2 + 5,10-Methylenetetrahydrofolate + NADH + Ammonium | default | 1.4.4.2, 1.8.1.4, 2.1.2.10 | I6I73_11425 or I6I73_11430 or I6I73_11435 or (I6I73_11425 and I6I73_11435) | -
Glycine cleavage system, cytosol | CO2 + 5,10-Methylenetetrahydrofolate + NADH + Ammonium → Glycine + NAD+ + 5,6,7,8-Tetrahydrofolate | default | 1.4.4.2, 1.8.1.4, 2.1.2.10 | I6I73_11430 | -
Phosphoribosylglycinamide synthase | ATP + Glycine + 5-Phospho-beta-D-ribosylamine ⇌ ADP + N1-(5-Phospho-D-ribosyl)glycinamide + H+ + Phosphate | default | 6.3.4.13 | I6I73_09710 | -
GAR transformylase-T | ATP + Formate + N1-(5-Phospho-D-ribosyl)glycinamide → ADP + N2-Formyl-N1-(5-phospho-D-ribosyl)glycinamide + H+ + Phosphate | default | 2.1.2.- | I6I73_09230 | -
3-methyl-2-oxobutanoate hydroxymethyltransferase | 3-Methyl-2-oxobutanoate + H2O + 5,10-Methylenetetrahydrofolate → 2-Dehydropantoate + 5,6,7,8-Tetrahydrofolate | default | 2.1.2.11 | I6I73_10655 | -
2-dehydropantoate 2-reductase | 2-Dehydropantoate + H+ + NADPH → NADP+ + (R)-Pantoate | default | 1.1.1.169 | I6I73_09510 | -
Pantothenate synthase | Beta-Alanine + ATP + (R)-Pantoate → AMP + H+ + (R)-Pantothenate + Diphosphate | default | 6.3.2.1 | I6I73_09505 or I6I73_10650 | -
5 methyltetrahydropteroyltriglutamate homocysteine S methyltransferase | L-Homocysteine + 5 Methyltetrahydropteroyltri L glutamate C25H36N8O12 → Tetrahydropteroyltri L glutamate C24H34N8O12 + L-Methionine | default | 2.1.1.14 | I6I73_07720 | -
2-aceto-2-hydroxybutanoate synthase | 2-Oxobutanoate + H+ + Pyruvate → (S)-2-Aceto-2-hydroxybutanoate + CO2 | default | 2.2.1.6 | I6I73_02055 or I6I73_02060 or I6I73_04325 | -
Acetolactate synthase | H+ + 2 Pyruvate → (S)-2-Acetolactate + CO2 | default | 2.2.1.6 | I6I73_04325 or (I6I73_02055 and I6I73_02060) | -
Acetolactate decarboxylase | (S)-2-Acetolactate + H+ → R Acetoin + CO2 | default | 4.1.1.5 | I6I73_04685 | -
1-deoxy-D-xylulose 5-phosphate synthase | Glyceraldehyde 3-phosphate + H+ + Pyruvate → CO2 + 1-deoxy-D-xylulose 5-phosphate | default | 2.2.1.7 | I6I73_00540 | -
1-deoxy-D-xylulose reductoisomerase | 1-deoxy-D-xylulose 5-phosphate + H+ + NADPH → 2-C-methyl-D-erythritol 4-phosphate + NADP+ | default | 1.1.1.267 | I6I73_12200 | -
2-C-methyl-D-erythritol 4-phosphate cytidylyltransferase | 2-C-methyl-D-erythritol 4-phosphate + CTP + H+ → 4-(cytidine 5'-diphospho)-2-C-methyl-D-erythritol + Diphosphate | default | 2.7.7.60 | I6I73_09590 | -
4-(cytidine 5'-diphospho)-2-C-methyl-D-erythritol kinase | 4-(cytidine 5'-diphospho)-2-C-methyl-D-erythritol + ATP → 2-phospho-4-(cytidine 5'-diphospho)-2-C-methyl-D-erythritol + ADP + H+ | default | 2.7.1.148 | I6I73_03465 | -
2-C-methyl-D-erythritol 2,4-cyclodiphosphate synthase | 2-phospho-4-(cytidine 5'-diphospho)-2-C-methyl-D-erythritol → 2-C-methyl-D-erythritol 2,4-cyclodiphosphate + CMP | default | 4.6.1.12 | I6I73_09595 | -
L-lactate dehydrogenase | L-Lactate + NAD+ ⇌ H+ + NADH + Pyruvate | default | 1.1.1.27 | I6I73_08675 | -
Pyruvate dehydrogenase | CoA + NAD+ + Pyruvate → Acetyl-CoA + CO2 + NADH | default | 1.2.1.51, 1.2.4.1, 1.8.1.4, 2.3.1.12 | (I6I73_11260 and I6I73_11445) or (I6I73_06365 and I6I73_11260 and I6I73_11445) | -
Valine-pyruvate aminotransferase | 3-Methyl-2-oxobutanoate + L-Alanine ⇌ Pyruvate + L-Valine | default | 2.6.1.66 | I6I73_05035 | -
Valine transaminase | 2-Oxoglutarate + L-Valine ⇌ 3-Methyl-2-oxobutanoate + L-Glutamate | default | 2.6.1.42, 2.6.1.6 | I6I73_11460 | -
Acetylornithine transaminase | N2-Acetyl-L-ornithine + 2-Oxoglutarate ⇌ N-Acetyl-L-glutamate 5-semialdehyde + L-Glutamate | default | 2.6.1.11 | I6I73_01030 | -
Aspartate transaminase | 2-Oxoglutarate + L-Aspartate ⇌ L-Glutamate + Oxaloacetate | default | 2.6.1.1 | I6I73_09020 | -
Glutamate 5-kinase | ATP + L-Glutamate → ADP + L-Glutamate 5-phosphate | default | 2.7.2.11 | I6I73_10750 | -
Glutamate-5-semialdehyde dehydrogenase | L-Glutamate 5-phosphate + H+ + NADPH → L-Glutamate 5-semialdehyde + NADP+ + Phosphate | default | 1.2.1.41 | I6I73_10780 | -
L-glutamate 5-semialdehyde dehydratase (spontaneous) | L-Glutamate 5-semialdehyde → 1-Pyrroline-5-carboxylate + H2O + H+ | default | - | none (spontaneous) | -
Pyrroline-5-carboxylate reductase | 1-Pyrroline-5-carboxylate + 2 H+ + NADPH → NADP+ + L-Proline | default | 1.5.1.2 | I6I73_06140 | -
Proline dehydrogenase | FAD + L-Proline → 1-Pyrroline-5-carboxylate + FADH2 + 3 H+ | default | 1.5.-.-, 1.5.99.8 | I6I73_09075 | -
Pyrroline-5-carboxylate reductase(nadh) | 1-Pyrroline-5-carboxylate + 2 H+ + NADH → NAD+ + L-Proline | default | 1.5.1.2, 1.5.99.8 | I6I73_06140 | -
Glutamyl-tRNA synthetase | ATP + L-Glutamate + TRNA (Glu) → AMP + L-Glutamyl-tRNA(Glu) + Diphosphate | default | 6.1.1.17, 6.1.1.24 | I6I73_06815 or I6I73_01955 | -
Glutamyl-tRNA reductase | L-Glutamyl-tRNA(Glu) + H+ + NADPH → L-Glutamate 1-semialdehyde + NADP+ + TRNA (Glu) | default | 1.2.1.70 | I6I73_06115 | -
Glutamate-1-semialdehyde aminotransferase | L-Glutamate 1-semialdehyde ⇌ 5-Amino-4-oxopentanoate | default | 5.4.3.8 | I6I73_06035 | -
Porphobilinogen synthase | 2 5-Amino-4-oxopentanoate → 2 H2O + H+ + Porphobilinogen | default | 4.2.1.24 | I6I73_06100 | -
Hydroxymethylbilane synthase | H2O + 4 Porphobilinogen → Hydroxymethylbilane + 4 Ammonium | default | 2.5.1.61, 4.3.1.8 | I6I73_06110 | -
Uroporphyrinogen-III synthase | Hydroxymethylbilane → H2O + Uroporphyrinogen III | default | 4.2.1.75 | I6I73_06105 | -
Uroporphyrinogen decarboxylase (uroporphyrinogen III) | 4 H+ + Uroporphyrinogen III → 4 CO2 + Coproporphyrinogen III | default | 4.1.1.37 | I6I73_06085 | -
Coproporphyrinogen oxidase (O2 required) | Coproporphyrinogen III + 2 H+ + O2 → 2 CO2 + 2 H2O + Protoporphyrinogen IX | default | 1.3.3.3 | I6I73_11010 | -
Histidinol-phosphate transaminase | L-Glutamate + 3-(Imidazol-4-yl)-2-oxopropyl phosphate → 2-Oxoglutarate + L-Histidinol phosphate | default | 2.6.1.9 | I6I73_06970 or I6I73_11835 | -
Isoleucine transaminase | 2-Oxoglutarate + L-Isoleucine ⇌ (S)-3-Methyl-2-oxopentanoate + L-Glutamate | default | 2.6.1.42 | I6I73_11460 | -
Leucine transaminase | 2-Oxoglutarate + L-Leucine ⇌ 4-Methyl-2-oxopentanoate + L-Glutamate | default | 2.6.1.42, 2.6.1.6, 2.6.1.67 | I6I73_11460 | -
Phenylalanine transaminase | 2-Oxoglutarate + L-Phenylalanine ⇌ L-Glutamate + Phenylpyruvate | default | 2.6.1.1, 2.6.1.5, 2.6.1.57, 2.6.1.9 | I6I73_09020 or I6I73_05035 | -
Phosphoserine transaminase | 3-Phosphohydroxypyruvate + L-Glutamate → 2-Oxoglutarate + O-Phospho-L-serine | default | 2.6.1.52 | I6I73_03835 | -
2-succinyl-5-enolpyruvyl-6-hydroxy-3-cyclohexene-1-carboxylate synthase | 2-Oxoglutarate + H+ + Isochorismate → 2-succinyl-5-enolpyruvyl-6-hydroxy-3-cyclohexene-1-carboxylate + CO2 | default | 2.2.1.9 | I6I73_05915 | -
2-succinyl-6-hydroxy-2,4-cyclohexadiene 1-carboxylate synthase | 2-succinyl-5-enolpyruvyl-6-hydroxy-3-cyclohexene-1-carboxylate → 2-Succinyl-6-hydroxy-2,4-cyclohexadiene-1-carboxylate + Pyruvate | default | 4.2.99.20 | I6I73_05915 | -
O-succinylbenzoate-CoA synthase | 2-Succinyl-6-hydroxy-2,4-cyclohexadiene-1-carboxylate → H2O + O-Succinylbenzoate | default | 4.2.1.-, 4.2.1.113 | - | -
O-succinylbenzoate-CoA ligase | ATP + CoA + O-Succinylbenzoate → AMP + Diphosphate + O-Succinylbenzoyl-CoA | default | 6.2.1.26 | I6I73_05930 and I6I73_05975 | -
Tyrosine transaminase | 2-Oxoglutarate + L-Tyrosine ⇌ 3-(4-Hydroxyphenyl)pyruvate + L-Glutamate | default | 2.6.1.1, 2.6.1.5, 2.6.1.57, 2.6.1.9 | I6I73_09020 or I6I73_05035 | -
Phosphoserine phosphatase (L-serine) | H2O + O-Phospho-L-serine → Phosphate + L-Serine | default | 3.1.3.3 | I6I73_01545 or (I6I73_07645 and I6I73_06125 and I6I73_10030) | -
L-serine deaminase | L-Serine → Ammonium + Pyruvate | default | 4.3.1.15, 4.3.1.17, 4.3.1.19 | I6I73_00265 or I6I73_00755 | -
Tryptophan synthase (indoleglycerol phosphate) | C'-(3-Indolyl)-glycerol 3-phosphate + L-Serine → Glyceraldehyde 3-phosphate + H2O + L-Tryptophan | default | 4.2.1.20 | I6I73_08005 or (I6I73_08000 and I6I73_08005) | -
Glyceraldehyde-3-phosphate dehydrogenase | Glyceraldehyde 3-phosphate + NAD+ + Phosphate ⇌ 3-Phospho-D-glyceroyl phosphate + H+ + NADH | default | 1.2.1.12, 1.2.1.59 | I6I73_01685 or I6I73_03280 | -
Phosphoglycerate kinase | 3-Phospho-D-glycerate + ATP ⇌ 3-Phospho-D-glyceroyl phosphate + ADP | default | 2.7.2.3 | I6I73_01680 | -
Transaldolase | Glyceraldehyde 3-phosphate + Sedoheptulose 7-phosphate ⇌ D-Erythrose 4-phosphate + D-Fructose 6-phosphate | default | 2.2.1.2 | I6I73_01650 | -
3-deoxy-D-arabino-heptulosonate 7-phosphate synthetase | D-Erythrose 4-phosphate + H2O + Phosphoenolpyruvate → 2-Dehydro-3-deoxy-D-arabino-heptonate 7-phosphate + Phosphate | default | 2.5.1.54 | I6I73_11550 | -
3-dehydroquinate synthase | 2-Dehydro-3-deoxy-D-arabino-heptonate 7-phosphate → 3-Dehydroquinate + Phosphate | default | 4.2.3.4 | I6I73_00860 | -
3-dehydroquinate dehydratase, irreversible | 3-Dehydroquinate → 3-Dehydroshikimate + H2O | default | 4.2.1.10 | I6I73_09170 or I6I73_00865 | -
Shikimate dehydrogenase | 3-Dehydroshikimate + H+ + NADPH ⇌ NADP+ + Shikimate | default | 1.1.1.25, 1.1.1.282 | I6I73_00840 | -
Shikimate kinase | ATP + Shikimate → ADP + H+ + Shikimate 5-phosphate | default | 2.7.1.71 | I6I73_00855 | -
3-phosphoshikimate 1-carboxyvinyltransferase | Phosphoenolpyruvate + Shikimate 5-phosphate ⇌ 5-O-(1-Carboxyvinyl)-3-phosphoshikimate + Phosphate | default | 2.5.1.19 | I6I73_04165 | -
Chorismate synthase | 5-O-(1-Carboxyvinyl)-3-phosphoshikimate → Chorismate + Phosphate | default | 4.2.3.5 | I6I73_00850 | -
Anthranilate synthase | Chorismate + L-Glutamine → Anthranilate + L-Glutamate + H+ + Pyruvate | default | 4.1.3.27 | I6I73_08020 or (I6I73_08015 and I6I73_08025) or (I6I73_08020 and I6I73_08025) | -
Anthranilate phosphoribosyltransferase | Anthranilate + 5-Phospho-alpha-D-ribose 1-diphosphate → Diphosphate + N-(5-Phospho-D-ribosyl)anthranilate | default | 2.4.2.18 | I6I73_08015 or I6I73_08020 | -
Phosphoribosylanthranilate isomerase (irreversible) | N-(5-Phospho-D-ribosyl)anthranilate → 1-(2-Carboxyphenylamino)-1-deoxy-D-ribulose 5-phosphate | default | 5.3.1.24 | I6I73_08010 or I6I73_11860 | -
Indole-3-glycerol-phosphate synthase | 1-(2-Carboxyphenylamino)-1-deoxy-D-ribulose 5-phosphate + H+ → C'-(3-Indolyl)-glycerol 3-phosphate + CO2 + H2O | default | 4.1.1.48 | I6I73_08010 or I6I73_08020 or I6I73_11885 | -
Tryptophan synthase (indoleglycerol phosphate) | C'-(3-Indolyl)-glycerol 3-phosphate → Glyceraldehyde 3-phosphate + Indole | default | 4.1.2.8, 4.2.1.20 | I6I73_08005 or (I6I73_08000 and I6I73_08005) | -
Transketolase | D-Erythrose 4-phosphate + D-Xylulose 5-phosphate ⇌ D-Fructose 6-phosphate + Glyceraldehyde 3-phosphate | default | 2.2.1.1 | I6I73_01645 | -
Mannose-6-phosphate isomerase | D-Mannose 6-phosphate ⇌ D-Fructose 6-phosphate | default | 5.3.1.8 | I6I73_04240 | -
Triose-phosphate isomerase | Dihydroxyacetone phosphate ⇌ Glyceraldehyde 3-phosphate | default | 5.3.1.1 | I6I73_01675 | -
Tryptophan synthase (indole) | Indole + L-Serine → H2O + L-Tryptophan | default | 4.2.1.122, 4.2.1.20 | I6I73_08005 or (I6I73_08000 and I6I73_08005) | -
Chorismate mutase | Chorismate → Prephenate | default | 5.4.99.5 | I6I73_03720 | -